# NFIA
Organism: Homo sapiens
Identifier: Q12857
Protein name: Nuclear factor 1 A-type

Regulation collected from pathway and interaction resources:
1. ATM (Serine-protein kinase ATM) acts on NFIA [SPIKE; PMID 17525332]
2. ATR (Serine/threonine-protein kinase ATR) acts on NFIA [SPIKE; PMID 18077418]
3. CREB1 (Cyclic AMP-responsive element-binding protein 1) activates NFIA [SPIKE; PMID 20864035]
4. TFAP4 (Transcription factor AP-4) activates NFIA [SIGNOR; PMID 19505873]
5. AR (Androgen receptor) regulates transcription of NFIA [ARACNe-GTEx, HTRIdb, ReMap, DoRothEA confidence C; PMID 20610535]
6. FOXP3 (Forkhead box protein P3) regulates transcription of NFIA [HTRIdb; PMID 20554955]
7. SOX9 (Transcription factor SOX-9) induces transcription of NFIA [Pavlidis2021, ReMap, DoRothEA confidence D; PMID 26525672]
8. TAL1 (T-cell acute lymphocytic leukemia protein 1) regulates transcription of NFIA [PAZAR, ReMap, DoRothEA confidence B; PMID 21795385]
9. hsa-miR-223-3p targets the mRNA of NFIA [miRTarBase, miRecords; PMID 16325577, 17996649, 33932136]
10. hsa-miR-29a-3p targets the mRNA of NFIA [miRTarBase; PMID 24085298, 25435940]
11. hsa-miR-107 targets the mRNA of NFIA [miRTarBase; PMID 17260024]
12. hsa-miR-181b-3p targets the mRNA of NFIA [miRTarBase; PMID 32474254]
13. hsa-miR-21* targets the mRNA of NFIA [miRTarBase; PMID 32474254]
14. hsa-miR-382-5p targets the mRNA of NFIA [miRTarBase; PMID 25265644]
15. hsa-miR-424-5p targets the mRNA of NFIA [miRTarBase, miRecords; PMID 18056638]
16. Binding partners, no direction known: CREBBP [HPRD, SPIKE; PMID 10085123]

Intercellular roles and location: intracellular